Pathway figure: Regulatory mechanism of neutrophil extracellular traps in cancer biological behavior
Paper: The regulatory mechanism of neutrophil extracellular traps in cancer biological behavior. Hui Wang, et al. Cell Biosci. 2021;11:193. PMC8579641, F2
Candidate Homo sapiens genes, from OCR of the figure and alias matching: STAT3, BRF1, HMGB1, TLR9, TLR4, MMP9

Caption: NETs promote tumor growth and progression via many molecular pathways. HMGB1, released by NETs, can promote tumor growth by binding with TLR9 or RAGE to activate STAT3, p38, MAP and NF-κB. NE directly alters metabolism and upregulates mitochondrial biogenesis in colon cancer cells via the TLR4-PGC1-α pathway and thus promotes tumor growth. NETs awaken cancer cells and cleave laminin via NE and MMP-9 through the activity of integrin α3β1 and FAK/ERK/MLCK/YAP signaling. NET DNA drives pancreatic tumor growth by activating pancreatic stellate cells through interaction with RAGE. In our ongoing study, we have illustrated that NETs can promote tumor growth by BRF1 in GC cells
